Reaction: 2-dehydro-D-erythronate (MNXM479111) = 3-dehydro-L-erythronate (MNXM483980)
Mass and charge balanced.

The same reaction in each source database:
- KEGG: 2-Dehydro-L-erythronate <=> 3-Dehydro-L-erythronate

Names: 2-dehydro-L-erythronate isomerase; 2-dehydrotetronate isomerase
EC numbers: 5.3.1.35 (2-dehydrotetronate isomerase)
Source identifiers: KEGG R11721
MetaNetX MNXR163453
